3-Methyl-1-(2,4,6-trihydroxyphenyl)butan-1-one (cpd04553) in ModelSEED biochemistry

formula C11H14O4, charge 0, mass 210.0; SMILES CC(C)CC(=O)c1c(O)cc(O)cc1O; InChIKey VSDWHZGJGWMIRN-UHFFFAOYSA-N

Synonyms: PIVP; Phlorisovalerophenone; phlorisovalerophenone

KEGG C07350; MetaCyc 3-METHYL-1-246-TRIHYDROXYPHENYLBUTAN; ChEBI 15951

Formed in:
- 3 H+ + 3 Malonyl-CoA + Isovaleryl-CoA => 4 CoA + 3 CO2 + 3-Methyl-1-(2,4,6-trihydroxyphenyl)butan-1-one (rxn03637, EC 2.3.1.156)
Consumed in:
- DMAPP + 3-Methyl-1-(2,4,6-trihydroxyphenyl)butan-1-one => PPi + 4-prenylphlorisovalerophenone (rxn24458, EC 2.5.1.-)